MNXR188063: dolichyl-xylosyl-phosphate--protein xylosyltransferase

Reaction: 2 H(+) (MNXM1) + O(3)-(beta-D-xylosyl)-L-serine residue (MNXM726724) + C80 dolichol phosphate (MNXM731232) = Protein-L-serines (MNXM680861) + dolichyl D-xylosyl phosphate (MNXM735389)
Mass and charge balanced.
EC numbers: 2.4.2.33 (dolichyl-xylosyl-phosphate--protein xylosyltransferase)

The same reaction in each source database:
- ModelSEED rxn48548: Protein-L-serines + CPD-175 = H+ + Core-Protein-L-Ser-Xyl + DOLICHOLP
